Organism: Mus musculus

Ligands in cell-cell communication lists:
- Icam1 (Intercellular adhesion molecule 1): listed by CellChatDB v2; ICAM signalling; cell-cell contact; KEGG: mmu04514
- Icam2 (Intercellular adhesion molecule 2): listed by CellChatDB v2; ICAM signalling; cell-cell contact; KEGG: mmu04514

Receptor: Itgal+Itgb2l